Organism: Homo sapiens

Regulation collected from pathway and interaction resources:
- AR (Androgen receptor) regulates transcription of [this gene product] [HTRIdb; PMID 20610535]

Intercellular roles and location: intracellular

Target: ZSCAN30
Identifier: Q86W11
Protein name: Zinc finger and SCAN domain-containing protein 30